Iron-sulfur cluster biosynthesis in Haemophilus influenzae (strain PittEE)

Class: Cofactor biosynthesis

Member: Cysteine desulfurase IscS, gene iscS (CGSHiEE_01115), UniProt A5UAA8, EC 2.8.1.7
  (sulfur carrier)-H + L-cysteine = (sulfur carrier)-SH + L-alanine [RHEA:43892]
  Cofactors: pyridoxal 5'-phosphate
  Location: Cytoplasm
  Evidence for the pathway: by sequence model
